# Translocator protein (gene TSPO, UniProt P50637, HMDBP12625); also called Mitochondrial benzodiazepine receptor, PKBS, Peripheral-type benzodiazepine receptor, PBR

Organism: Mus musculus
Specific function: Can bind protoporphyrin IX and may play a role in the transport of porphyrins and heme (By similarity). Was initially identified as peripheral-type benzodiazepine receptor; can also bind isoquinoline carboxamides. Promotes the transport of cholesterol across mitochondrial membranes and may play a role in lipid metabolism (PubMed:9832438, PubMed:24814875), but its precise physiological role is controversial. According to some reports, it is not required for steroid hormone biosynthesis (PubMed:24174323, PubMed:24936060).
Domains: TspO_MBR (PF03073)

## Associated metabolites
Benzodiazepine

## Pathways
Cholesterol metabolism (map04979); Human T-cell leukemia virus 1 infection (map05166); Neuroactive ligand-receptor interaction (map04080)

## Gene Ontology
Biological process: cellular response to zinc ion; ion transport; negative regulation of protein ubiquitination; negative regulation of tumor necrosis factor production; contact inhibition; behavioral response to pain; cellular hypotonic response; positive regulation of mitochondrial depolarization; chloride transport; establishment of protein localization to mitochondrion; glial cell migration; maintenance of protein location in mitochondrion; negative regulation of ATP metabolic process; negative regulation of autophagy of mitochondrion; negative regulation of glial cell proliferation; negative regulation of mitochondrion organization; positive regulation of glial cell proliferation; positive regulation of necrotic cell death; regulation of steroid biosynthetic process; response to vitamin B1; adrenal gland development; cellular response to lipopolysaccharide; negative regulation of nitric oxide biosynthetic process; steroid biosynthetic process; positive regulation of apoptotic process; aging; response to manganese ion; positive regulation of calcium ion transport; response to progesterone stimulus; positive regulation of reactive oxygen species metabolic process; response to drug; lipid transport; peripheral nervous system axon regeneration; response to testosterone stimulus
Cellular component: mitochondrial outer membrane; mitochondrion; endoplasmic reticulum; cytosol; intracellular membrane-bounded organelle; integral to membrane
Molecular function: androgen binding; benzodiazepine receptor activity; ion channel binding; cholesterol binding

## References
PMID 15489334, PMID 16141072, PMID 7721091, PMID 21183079, PMID 8114671, PMID 8125973, PMID 11471062, PMID 9832438, PMID 24814875, PMID 24174323, PMID 24936060, PMID 24653034, PMID 25974690